Reaction: Coenzyme A + 3-Ketopentanoyl-CoA <-> Acetyl-CoA + 3-Oxopropionyl-CoA (SABIO-RK)
MetaNetX Reaction: MNXR131591

Candida tropicalis: acetyl-CoA C-acyltransferase (EC 2.3.1.16), P33290. Source: Peroxisomal acetoacetyl-CoA thiolase and 3-ketoacyl-CoA thiolase from an n-alkane-utilizing yeast, Candida tropicalis: purification and characterization (PMID 2575092).
  3-Ketopentanoyl-CoA + Coenzyme A => 3-Oxopropionyl-CoA + Acetyl-CoA; pH 8.3, 30 °C; concentration(Coenzyme A) 0.0001 M, Km(3-Ketopentanoyl-CoA) 5.9e-05 M, concentration(3-Ketopentanoyl-CoA) 2.5e-06 to 6e-05 M, Vmax 0.0003 mol s^-1 g^-1